BNA4 (SGD:S000000194)
Organism: Saccharomyces cerevisiae S288C
Type: Gene Ontology causal activity model

Annotated activities:
- BNA4 has kynurenine 3-monooxygenase activity [mutant phenotype: PMID 15806102]
- BNA4 acts in 'de novo' NAD+ biosynthetic process from L-aspartate [genetic interaction: PMID 12062417]
Other statements:
- BNA4 (located in mitochondrial outer membrane) [high throughput direct assay: PMID 16407407]
- BNA4 (located in mitochondrion) [high throughput direct assay: PMID 16823961]